Text mining of the figure suggests these Caenorhabditis elegans genes: sfrp-1, fat-4, gab-1, mek-1, mek-2
Text mining of the figure suggests these Homo sapiens genes: DKK1, SFRP1, FAT4, ALK, GSK3B, GRB2, AXIN2, MST1, APC, GAB1, LATS1, LATS2, CTNNB1

Caption: Crosstalk between major signaling pathways during nephron progenitor cell (NPC) differentiation. WNT9b, BMP7, and FGF2/9 are secreted by UB cells (green color). Stromal cells secret Decorin, SFRP1, Fat4, and TGFβ2 (orange color). High levels of WNT9b/β-catenin increase expression of the differentiation-specific genes (PAX8, C1qdc2, and WNT4) of nephron progenitor cells (NPCs). Fat4/Hippo signaling amplifies β-catenin activity. On the other hand, WNT signaling can be inhibited by SFRP1 and DKK1 to arrive appropriate number of nephrons in a definitive kidney. The BMP7/SMAD1/5 signaling pathway promotes differentiation of NPCs. Decorin antagonizes BMP7/SMAD signaling in NPCs. BMP7 activates proliferation by the TAK1-JNK-JUN cascade. FOS activation is regulated by FGF9. AP1 (a dimeric transcription factor composed of Jun and FOS) acts as a point of collaboration between the BMP7 and FGF9 signaling pathways. AP-1 activates transcription of a variety of genes (MYC, BCL-2, and p53) related to the cell cycle and anti-apoptotic events; thereby, it regulates survival and proliferation of NPCs. The FGF/RAS-MAPK, FGF/PI3K/AKT signaling pathway promotes survival and proliferation of NPCs. After binding of Notch2 to Notch ligands, NICD is released into the cytoplasm and translocates to the nucleus where the complex decreases self-renewal specific gene expression and primes NPCs for differentiation. TGFβ2 is required for MET-related gene expression during NPCs differentiation. AKT, protein kinase B; ALK, anaplastic lymphoma kinase; AP1, activator protein 1; APC, adenomatous polyposis coli; BMP, bone morphogenetic protein; CK1, casein kinase 1; Csl, CBF1/RBP-J, Su(H), Lag-1, the mammalian, fly, and worm orthologous proteins; DKK1, DKK1, Dickkopf-1; DVL, homologous to drosophila Dishevelled; EC, endothelial cells; ERK, extracellular signal-regulated kinase; Fat4, tumor suppressor homolog 4; FGF, fibroblast growth factor; Frz, Frizzled; GAB1, Grb2-associated binder 1; GSK-3β, glycogen synthase kinase 3β; GRB2, growth factor receptor-bound protein 2; JAK, Janus kinase; JNK, c-Jun N-terminal kinase; LATS1, large tumor suppressor homolog 1; LEF, lymphoid enhancing factor; LRP, low-density lipoprotein receptor-related protein; MAML, mastermind-like; MAPK, mitogen activated protein kinase; MEK, mitogen activated protein kinase; MET, mesenchymal to epithelial transition; MST1/2, Mammalian sterile 20-like kinases; NICD, notch intracellular domain; P, phosphate group; PI3K, phosphatidylinositol 3-kinase; RAS/RAF, Rat sarcoma/rapidly accelerated fibrosarcoma; SFRP1, secreted frizzled-related protein; Smad, Caenorhabditis elegans SMA (“small” worm phenotype) and Drosophila MAD (“Mothers Against Decapentaplegic”); SOS, Son of Sevenless; TAK1, TGF β-activated kinase; TCF, T-cell factor; TEAD, transcription factor family member; TGF-β, transforming growth factor-β; WNT, wingless-type mouse mammary tumor virus integration site; YAP, yes-associated protein.
Paper: Cellular and Molecular Mechanisms of Kidney Development: From the Embryo to the Kidney Organoid. Niloofar Khoshdel Rad, et al. Front Cell Dev Biol. 2020;8:183. PMC7105577, F2
Pathway figure: Crosstalk between major signaling pathways during nephron progenitor cell (NPC) differentiation
